Pathway: glycogen biosynthesis
Organism: Lachnospira eligens (strain ATCC 27750 / DSM 3376 / VPI C15-48 / C15-B4) (Eubacterium eligens)

Class: Glycan biosynthesis

Member: Glycogen synthase, gene glgA (EUBELI_01075), UniProt C4Z0G2, EC 2.4.1.21
  [(1->4)-alpha-D-glucosyl](n) + ADP-alpha-D-glucose = [(1->4)-alpha-D-glucosyl](n+1) + ADP + H(+) [RHEA:18189]
  Function: Synthesizes alpha-1,4-glucan chains using ADP-glucose.
  Evidence for the pathway: by sequence model
Member: Glucose-1-phosphate adenylyltransferase, gene glgC (EUBELI_01918), UniProt C4Z4L8, EC 2.7.7.27
  alpha-D-glucose 1-phosphate + ATP + H(+) = ADP-alpha-D-glucose + diphosphate [RHEA:12120]
  Function: Involved in the biosynthesis of ADP-glucose, a building block required for the elongation reactions to produce glycogen. Catalyzes the reaction between ATP and alpha-D-glucose 1-phosphate (G1P) to produce pyrophosphate and ADP-Glc.
  Evidence for the pathway: by sequence model
